gibberellin biosynthesis II (early C-3 hydroxylation)

Organisms with evidence: Arabidopsis thaliana, Cucurbita maxima
Source: PlantCyc 17.0

Identifier: PWY-5036
Pathway class: Gibberellin biosynthesis
Part of: superpathway of gibberellin biosynthesis
Linked pathways: gibberellin A12 -> gibberellin A₁₂ biosynthesis
Expected taxonomic range: Viridiplantae
References: PMID 2236013, 5638147, 12475622

Summary:
General information: At the time of this review, 136 fully characterized gibberellins (starting with GA1 [PMID 5638147]) have been identified in more than a hundred vascular plant species, seven bacteria and seven fungi [PMID 11986764]. Of these gibberellins only a few have biological activity. Many of the GAs identified early in the history of the discovery of these hormones are the ones which possess the highest biological activity. These include GA1, GA3, GA4, GA5, GA6 and GA7. GA1 is the most active GA for stem elongation in Zea mays and Pisum sativum, while GA4 is the most active GA in Cucurbitaceae and in Arabidopsis thaliana. GA3 (gibberellic acid), on the other hand, has been identified in more than 40 plants and is the major GA in the fungus Gibberella fujikuroi. GA3 is used commercially to promote seed germination, stem elongation and fruit growth. In Lolium, GA5 and GA6 have been shown to enhance flowering, whilst GA1 and GA4 enhanced stem elongation [PMID 12475622]. Gibberellins are diterpenes which, in higher plants, are synthesized in the plastids from glyceraldehyde-3-phosphate and pyruvate via the isopentenyl diphosphate (IPP). They all have either 19 or 20 carbon units grouped into either four or five ring systems (see C20 skeleton and C19 skeleton, respectively). The fifth ring is a lactone ring. GAs containing a tetracyclic ent-gibberellane structure (C20 skeleton) are called C20-GAs, whereas GAs containing a pentacyclic 20-nor-ent-gibberellane structure (C19 skeleton) are called C19-GAs. C20-GAs do not usually have biological activity but can be metabolized to active C19-GAs (note that not all C19-GAs are bioactive). Gibberellins are believed to be synthesized in young tissues of the shoot and also the developing seed. It is uncertain whether young root tissues also produce gibberellins. There is also some evidence that leaves may be the source of some biosynthesis. Active gibberellins show many physiological effects, each depending on the type of gibberellin present as well as the species of plant. Some of the physiological processes stimulated by gibberellins are: i) stimulation of stem elongation by stimulating cell division and elongation, ii) stimulation of bolting/flowering in response to long days, iii) interruption of seed dormancy in plants requiring stratification or light to induce germination, iv) stimulation of enzyme production (α-amylases) in germinating cereal grains for mobilization of seed reserves, v) induction of maleness in dioecious flowers (sex expression), vi) parthenocarpic (seedless) fruit development, and vii) delay of senescence in leaves and citrus fruits. Certain commercial chemicals which are used to stunt growth do so in part because they block the synthesis of gibberellins. Some of these chemicals are phosphon D, amo-1618, cycocel, ancymidol and paclobutrazol (more inhibitors of GA biosynthesis can be found in ). During active growth, the plant will maintain gibberellin homeostasis by metabolizing most gibberellins by rapid hydroxylation to inactive conjugates. Active gibberellin A3 is degraded much slower which helps to explain the symptoms observed in the disease bakanae caused by the rice pathogen Gibberella fujikuroi. This pathogen produces large amounts of GA3 which it secretes. Inactive conjugates might be stored or translocated via the phloem and xylem before their release (activation) at the proper time and in the proper tissue. This pathway: GA12, the first true gibberellin is synthesized in plastids (see gibberellin A₁₂ biosynthesis). It is then further oxidized in the cytosol to a wide range of gibberellins. Depending on the sequence of hydroxylation at the 3β- and 13-positions, parallel pathways branch from GA12 to the C19-GAs, the number and prevalence of these branch pathways varying from species to species. The presence of the early C3-hydroxylation branch pathway, a pathway originating from GA12 and leading to the hydroxylated C19 GA4 via formation of GA14 has been demonstrated in particular in the developing seedlings and endosperm of the pumpkin Cucurbita maxima [PMID 6126862, 9286114]. It was also shown that GA15 could be the subject of C3-hydroxylation, thereby linking the C-3 hydroxylation pathway to the gibberellin biosynthesis I (non C-3, non C-13 hydroxylation). Enzymes: The reactions of this pathway are catalyzed by 2-oxoglutarate-dependent dioxygenases. The first enzyme, gibberellin 3β-hydroxylase catalyzes the hydroxylation of the C-3 carbon of GA12 or GA15. These enzymes generally have broad spectrum of substrates and do not therefore specifically catalyze the early C-3 hydroxylation but also the 3β-hydroxylation reactions of late C-3 hydroxylation pathways. (Note: one pumpkin enzyme encoded by GA3ox3, however, was shown to specifically catalyze the late C-3 hydroxylation of GA9 to GA4). Gibberellin 20-oxidase, catalyzes the removal of C-20, thereby forming the C19-skeleton in GA4. This enzyme performs the sequential oxidation of C-20 to the alcohol and aldehyde, followed by the removal of the C atom through formation of the 4, 10-lactone ring. The alcohol intermediates (GA15 and GA37) must be in their open lactone form (free alcohol) to be catalyzed by the enzyme. Those gibberellins are however extracted from plants in their closed δ-lactone form (gibberellin A15 (closed lactone form) and gibberellin A37 (closed lactone form)) which is no longer oxidized by GA20-oxidases. Although it is not certain whether this form occurs naturally in planta or is an artifact of the extraction procedure, it is interesting to note that spinach cell-free extracts contain an enzyme able to catalyze the conversion of the δ-lactone form to some free alcohol forms.

Reactions in order:
1. gibberellin A12 + 2-oxoglutarate + dioxygen => gibberellin A14 + succinate + CO2 (EC 1.14.11; RXN-6544)
   enzyme: gibberellin 3-oxidase [Cucurbita maxima], encoded by GA3ox1; evidence: PMID 9286114. Note: The gibberellin 2β,3β-hydroxylase (GA 2,3-OX) was first partially purified from the endosperm of Curcubita maxima. It was first demonstrated to allow the 3 -hydroxylation of GA15 into GA37, and was characterized as a 2-oxoglutarate-dependent GA 3 -hydroxylase, the activity of which was enhanced by the addition of ascorbate, Fe2+, DTT and catalase. Later, the gene encoding this protein was isolated from the endosperm of the same plant. This gene was expressed in E. coli. The recombinant gibberellin 3β-hydroxylase (GA3OX) present in the bacterial cell lysate was shown to have the 3β-hydroxylase activity previously reported with the native protein, but to also catalyze 2β-hydroxylations of GAs. Accordingly, the enzyme was renamed gibberellin 2 3 -hydroxylase. The bacterial cell lysate containing GA 2 3 -OX was used to assess the conversion efficiency of the protein towards a number of radiolabeled gibberellins (GAs). Of the various GAs tested GA15, GA24, GA25 and GA17 were found to be the best substrates for 3β-hydroxylation (GA12-aldehyde, GA12, GA9 and GA20 were also hydroxylated albeit less efficiently). Moreover, GA25, GA13, GA28 and GA4 (poorly) were 2β-hydroxylated. This demonstrates that Curcubita maxima gibberellin 2 3 -hydroxylase has a very broad susbtrate specificity. The recombinant enzyme, however, prefers substrates containing C20-alcohol, aldehyde or carboxylic acid groups, such as GA15, GA24, GA25, respectively. It catalyzes, at lower efficiency, the hydroxylation at position 2β of those GA precursors containing a C20-carboxylic acid group (GA25, GA13 and GA17). All other substrates, including C19 GAs, were only hydroxylated at the 3β position.
2. gibberellin A14 + dioxygen + 2-oxoglutarate => gibberellin A37 + CO2 + succinate (EC 1.14.11; RXN-7589)
   enzyme: gibberellin 20-oxidase [Cucurbita maxima], encoded by GA20ox2; evidence: PMID 16126862. Note: The gibberellin 20-oxidase encoded by the Cucurbita maxima GA20OX2 gene (isolated from a cDNA library derived from root tips treated with the gibberellin biosynthesis inhibitor LAB150978) was expressed in E. coli The bacterial cell lysate containing the recombinant multifunctional GA 20-oxidase efficiently catalyzed the successive steps of conversion of GA12 to GA9 via GA24, as well as GA14 to GA4, and GA53 to GA20 via GA44.
   enzyme: gibberellin 20-oxidase [Arabidopsis thaliana], encoded by GA20ox1 (AT4G25420); evidence: PMID 7630935, 2236013. Note: The isoform GA20OX1 of Arabidopsis thaliana gibberellin 20-oxidase (GA 20-oxidase) was expressed in E. coli. The bacterial cell lysate containing the recombinant GA 20-oxidase could convert GA12 mostly into GA15 and GA9 although GA24, as well as trace amounts of GA25. Additionally, GA20X1 was able to use GA53 as substrate albeit with lesser efficiency. Nonetheless when GA53 was used as substrate, only GA44 was detected as a product of the reaction. This is in contrast to the activity of Pisum sativum gibberellin 20-oxidase, which could convert GA53 into several gibberellins of the early 13-hydroxylation branch of the gibberellin biosynthesis pathway. At the time of this review, this enzyme has not been further characterized.
3. gibberellin A15 (open lactone form) + 2-oxoglutarate + dioxygen => gibberellin A37 + succinate + CO2 (EC 1.14.11; RXN-6522)
   enzyme: gibberellin 3-oxidase [Cucurbita maxima], encoded by GA3ox1; activated by L-ascorbate; evidence: PMID 9286114. Note: The gibberellin 2β,3β-hydroxylase (GA 2,3-OX) was first partially purified from the endosperm of Curcubita maxima. It was first demonstrated to allow the 3 -hydroxylation of GA15 into GA37, and was characterized as a 2-oxoglutarate-dependent GA 3 -hydroxylase, the activity of which was enhanced by the addition of ascorbate, Fe2+, DTT and catalase. Later, the gene encoding this protein was isolated from the endosperm of the same plant. This gene was expressed in E. coli. The recombinant gibberellin 3β-hydroxylase (GA3OX) present in the bacterial cell lysate was shown to have the 3β-hydroxylase activity previously reported with the native protein, but to also catalyze 2β-hydroxylations of GAs. Accordingly, the enzyme was renamed gibberellin 2 3 -hydroxylase. The bacterial cell lysate containing GA 2 3 -OX was used to assess the conversion efficiency of the protein towards a number of radiolabeled gibberellins (GAs). Of the various GAs tested GA15, GA24, GA25 and GA17 were found to be the best substrates for 3β-hydroxylation (GA12-aldehyde, GA12, GA9 and GA20 were also hydroxylated albeit less efficiently). Moreover, GA25, GA13, GA28 and GA4 (poorly) were 2β-hydroxylated. This demonstrates that Curcubita maxima gibberellin 2 3 -hydroxylase has a very broad susbtrate specificity. The recombinant enzyme, however, prefers substrates containing C20-alcohol, aldehyde or carboxylic acid groups, such as GA15, GA24, GA25, respectively. It catalyzes, at lower efficiency, the hydroxylation at position 2β of those GA precursors containing a C20-carboxylic acid group (GA25, GA13 and GA17). All other substrates, including C19 GAs, were only hydroxylated at the 3β position.
   enzyme: gibberellin 3-oxidase [Arabidopsis thaliana], encoded by GA3ox1 (AT1G15550); evidence: PMID 2236013, 9625708. Note: The GA4 gene was isolated from floral apices of the ga1-2 mutant of Arabidopsis thaliana L. Heynh. This gene was shown to encode a gibberellin 3β-hydroxylase (GA3OX). The recombinant GA 3β-oxidase was expressed in E. coli, the bacterial cell lysates of which was used to assess the conversion efficiency of the protein towards a number of radiolabeled gibberellins (GAs). Of the various GAs tested GA9 was the preferred substrate, which is consistent with the predominance of non-13-hydroxylated GAs in Arabidopsis. GA3OX was also shown to efficiently convert GA20 and to a lesser extent GA15, GA24 and GA44. Interestingly, the closed lactone form of GA15 was hydroxylated almost as efficiently as GA20 (see reaction gibberellin A15 (closed lactone form) + dioxygen + 2-oxoglutarate => gibberellin A37 (closed lactone form) + succinate + CO2), while the open lactone was a poor substrate. In general, C19-GAs are much better substrates for GA3OX than C19-GAs.
4. gibberellin A37 + 2-oxoglutarate + dioxygen => gibberellin A36 + succinate + CO2 + H2O (EC 1.14.20; RXN-7590)
   enzyme: gibberellin 20-oxidase [Cucurbita maxima], encoded by GA20ox2; evidence: PMID 16126862. Note: The gibberellin 20-oxidase encoded by the Cucurbita maxima GA20OX2 gene (isolated from a cDNA library derived from root tips treated with the gibberellin biosynthesis inhibitor LAB150978) was expressed in E. coli The bacterial cell lysate containing the recombinant multifunctional GA 20-oxidase efficiently catalyzed the successive steps of conversion of GA12 to GA9 via GA24, as well as GA14 to GA4, and GA53 to GA20 via GA44.
   follows step 2
5. gibberellin A36 + dioxygen + 2-oxoglutarate + NADP+ => gibberellin A4 + succinate + 2 CO2 + NADPH (EC 1.14.11; RXN-7591)
   enzyme: gibberellin 20-oxidase [Cucurbita maxima], encoded by GA20ox2; evidence: PMID 16126862. Note: The gibberellin 20-oxidase encoded by the Cucurbita maxima GA20OX2 gene (isolated from a cDNA library derived from root tips treated with the gibberellin biosynthesis inhibitor LAB150978) was expressed in E. coli The bacterial cell lysate containing the recombinant multifunctional GA 20-oxidase efficiently catalyzed the successive steps of conversion of GA12 to GA9 via GA24, as well as GA14 to GA4, and GA53 to GA20 via GA44.
   enzyme: gibberellin 20-oxidase [Arabidopsis thaliana], encoded by GA20ox1 (AT4G25420); evidence: PMID 7630935, 2236013. Note: The isoform GA20OX1 of Arabidopsis thaliana gibberellin 20-oxidase (GA 20-oxidase) was expressed in E. coli. The bacterial cell lysate containing the recombinant GA 20-oxidase could convert GA12 mostly into GA15 and GA9 although GA24, as well as trace amounts of GA25. Additionally, GA20X1 was able to use GA53 as substrate albeit with lesser efficiency. Nonetheless when GA53 was used as substrate, only GA44 was detected as a product of the reaction. This is in contrast to the activity of Pisum sativum gibberellin 20-oxidase, which could convert GA53 into several gibberellins of the early 13-hydroxylation branch of the gibberellin biosynthesis pathway. At the time of this review, this enzyme has not been further characterized.

Genes (3): GA3ox1, GA20ox2, GA20ox1
